Organism: Lactobacillus brevis ATCC 367
Source: RegPrecise 3
Regulator type: RNA regulatory element
Size: 1 genes in 1 operons
Method: comparative genomics reconstruction; positions are relative to the first gene's start codon

Regulated operons:
- serS. Element: AATAAACACGAGGTG... at -240 (score 53). Genes: serS (LVIS_1710): Seryl-tRNA synthetase (EC 6.1.1.11).

Regulon: T-box(Ser) regulon
Biological process: Amino acid metabolism
Effector: Ser-tRNA
Regulator family: RF00230
Regulog: T-box(Ser) - Lactobacillaceae
